(1R,6R)-1,2,5,5a,6,7-hexahydrophenazine-1,6-dicarboxylate (cpd23680) in ModelSEED biochemistry

formula C14H12N2O4, charge -2, mass 274.0; SMILES O=C([O-])[C@@H]1C=CCC2=C1N=C1CC=C[C@@H](C(=O)[O-])[C@@H]1N2; InChIKey MUDZFKKAMBPIJZ-XLDPMVHQSA-L

Synonyms: (1R,5aS,6R)-1,4,5,5a,6,9-hexahydrophenazine-1,6-dicarboxylate; (1R,6R)-1,4,5,5a,6,9-hexahydrophenazine-1,6-dicarboxylate

MetaCyc CPD-12990; ChEBI 131971

Formed in:
- H2O [inside] + ATP [inside] + (1R,6R)-1,2,5,5a,6,7-hexahydrophenazine-1,6-dicarboxylate [inside] => ADP [inside] + Phosphate [inside] + H+ [inside] + (1R,6R)-1,2,5,5a,6,7-hexahydrophenazine-1,6-dicarboxylate [outside] (rxn18735, EC 3.6.3.44)
- 2 (1R,6S)-6-Amino-5-oxocyclohex-2-ene-1-carboxylate => 2 H2O + 2 H+ + (1R,6R)-1,2,5,5a,6,7-hexahydrophenazine-1,6-dicarboxylate (rxn25317, EC 2.5.1.-)
- (1R,5aS,6R)-4a-hydroxy-1,4,4a,5,5a,6,9,10a-octahydrophenazine-1,6-dicarboxylate => H2O + H+ + (1R,6R)-1,2,5,5a,6,7-hexahydrophenazine-1,6-dicarboxylate (rxn43190)
Consumed in:
- O2 + H+ + (1R,6R)-1,2,5,5a,6,7-hexahydrophenazine-1,6-dicarboxylate => CO2 + H2O2 + (1R)-1,2,10,10a-tetrahydrophenazine-1-carboxylate (rxn22318)
- O2 + H+ + (1R,6R)-1,2,5,5a,6,7-hexahydrophenazine-1,6-dicarboxylate => CO2 + H2O2 + (1R,10aS)-1,4,10,10a-tetrahydrophenazine-1-carboxylate (rxn44976)
- O2 + (1R,6R)-1,2,5,5a,6,7-hexahydrophenazine-1,6-dicarboxylate => H2O2 + (1R,10aS)-1,4,10,10a-tetrahydrophenazine-1,6-dicarboxylate (rxn47246)